Light signaling mediated by OPN4 receptor via G-alpha-q/11 (phospholipase c-activating, IP3, DAG) (Human).
GO-CAM causal activity model. Organism: Homo sapiens.
Gene products: GNAQ, OPN4, PLCB3

Activities in causal order:
1. G protein-coupled receptor activity, enabled by OPN4 [direct assay: PMID 15674244, PMID 35274137]
   input: GNAQ [GO_REF:0000024]
   occurs in: plasma membrane (part of retinal ganglion cell) [PMID 35274137]
   part of: phospholipase C-activating G protein-coupled receptor signaling pathway (part of visual perception (part of entrainment of circadian clock by photoperiod)) [GO_REF:0000024]
   small-molecule activator (+): all-trans-retinal
   directly positively regulates (+) step 2 (GNAQ G protein activity) [direct assay: PMID 37591889]

2. G protein activity, enabled by GNAQ [direct assay: PMID 37991948]
   occurs in: plasma membrane (part of retinal ganglion cell) [PMID 19001095]
   part of: phospholipase C-activating G protein-coupled receptor signaling pathway [PMID 37991948]
   directly positively regulates (+) step 3 (PLCB3 phosphatidylinositol-4,5-bisphosphate phospholipase C activity) [direct assay: PMID 37991948]

3. phosphatidylinositol-4,5-bisphosphate phospholipase C activity, enabled by PLCB3 [direct assay: PMID 9188725]
   occurs in: cytoplasm (part of retinal ganglion cell) [PMID 29122926]
   output: 1D-myo-inositol 1,4,5-trisphosphate(6-) [PMID 9188725]; 1,2-diacyl-sn-glycerol [PMID 9188725]
   part of: phospholipase C-activating G protein-coupled receptor signaling pathway [PMID 20966218]